Pathway figure: Improvement of Biosynthetic Ansamitocin P-3 Production Based on Oxygen-Vector Screening and Metabonomics Analysis
Paper: Improvement of Biosynthetic Ansamitocin P-3 Production Based on Oxygen-Vector Screening and Metabonomics Analysis. Xiaolin Zhu, et al. Evid Based Complement Alternat Med. 2022;2022:3564185. PMC9184225, F6
Text mining of the figure suggests these Homo sapiens genes: MAL, CIT, GIP

Caption: Changes in the AP-3 biosynthetic pathway affected by soybean oil.
